Organism: Paraburkholderia phymatum (strain DSM 17167 / CIP 108236 / LMG 21445 / STM815) (Burkholderia phymatum)

Sub-pathway: N-acetyl-alpha-D-glucosamine 1-phosphate from alpha-D-glucosamine 6-phosphate (route II)
Step 2 of 2: Bifunctional protein GlmU, gene glmU (Bphy_2891), UniProt B2JIL7, EC 2.7.7.23, 2.3.1.157
  alpha-D-glucosamine 1-phosphate + acetyl-CoA = N-acetyl-alpha-D-glucosamine 1-phosphate + CoA + H(+) [RHEA:13725]
  N-acetyl-alpha-D-glucosamine 1-phosphate + UTP + H(+) = UDP-N-acetyl-alpha-D-glucosamine + diphosphate [RHEA:13509]
  Cofactors: Mg(2+)
  Location: Cytoplasm
  Function: Catalyzes the last two sequential reactions in the de novo biosynthetic pathway for UDP-N-acetylglucosamine (UDP-GlcNAc). The C-terminal domain catalyzes the transfer of acetyl group from acetyl coenzyme A to glucosamine-1-phosphate (GlcN-1-P) to produce N-acetylglucosamine-1-phosphate (GlcNAc-1-P), which is converted into UDP-GlcNAc by the transfer of uridine 5-monophosphate (from uridine 5-triphosphate), a reaction catalyzed by the N-terminal domain.
  Evidence for the pathway: by sequence model

Sub-pathway: UDP-N-acetyl-alpha-D-glucosamine from N-acetyl-alpha-D-glucosamine 1-phosphate
Step 1 of 1: Bifunctional protein GlmU, gene glmU (Bphy_2891), UniProt B2JIL7, EC 2.7.7.23, 2.3.1.157
  alpha-D-glucosamine 1-phosphate + acetyl-CoA = N-acetyl-alpha-D-glucosamine 1-phosphate + CoA + H(+) [RHEA:13725]
  N-acetyl-alpha-D-glucosamine 1-phosphate + UTP + H(+) = UDP-N-acetyl-alpha-D-glucosamine + diphosphate [RHEA:13509]
  Cofactors: Mg(2+)
  Location: Cytoplasm
  Function: Catalyzes the last two sequential reactions in the de novo biosynthetic pathway for UDP-N-acetylglucosamine (UDP-GlcNAc). The C-terminal domain catalyzes the transfer of acetyl group from acetyl coenzyme A to glucosamine-1-phosphate (GlcN-1-P) to produce N-acetylglucosamine-1-phosphate (GlcNAc-1-P), which is converted into UDP-GlcNAc by the transfer of uridine 5-monophosphate (from uridine 5-triphosphate), a reaction catalyzed by the N-terminal domain.
  Evidence for the pathway: by sequence model

Pathway: UDP-N-acetyl-alpha-D-glucosamine biosynthesis (nucleotide-sugar biosynthesis) in Paraburkholderia phymatum (strain DSM 17167 / CIP 108236 / LMG 21445 / STM815) (Burkholderia phymatum).
